One subsystem of iEKO11_1354, a genome-scale metabolic model of Escherichia coli KO11FL: 7 reactions.

Boundary reactions, cytosol, leaves the system: P-Cresol; 5'-deoxyribose; Aminoacetaldehyde; S-Adenosyl-4-methylthio-2-oxobutanoate; (2R,4S)-2-methyl-2,3,3,4-tetrahydroxytetrahydrofuran; Oxamate.
Boundary reactions, periplasm, leaves the system: 2 3 2'3' Tetrakis beta hydroxymyristoyl D glucosaminyl 1 6 beta D glucosamine 1 4' bisphosphate.

Subsystem: Intracellular demand